Regulog: RhaS - Enterobacteriales
Species: Enterobacteriales
Database: RegPrecise 3
Biological process: Rhamnose utilization
Effector: Rhamnose
Regulator family: AraC
Regulator type: Transcription factor
Regulation mode: activator
Genomes: Salmonella typhimurium LT2 (12 genes); Yersinia pestis KIM (3 genes); Erwinia carotovora subsp. atroseptica SCRI1043 (13 genes); Klebsiella pneumoniae subsp. pneumoniae MGH 78578 (14 genes); Citrobacter koseri ATCC BAA-895 (5 genes); Enterobacter sp. 638 (14 genes); Escherichia coli str. K-12 substr. MG1655 (7 genes)
Most common sites: TTCTTTGCATTGTTGCCA-(14)-TGTCGTTATGATGAAGGT, TTAACGTGCTGATTGCCA-(15)-CGGCAATCGTTATAAGGT, ACCTTCTCGTTACTGACA-(14)-TGGCAACAAGGCAAAGAT, CTCTTTGCGTTTTTGCCA-(15)-TGGCAGAAACAAAAAGGT, ATCTTTCTTTTGGTGCCA-(14)-TGGCAAAATCAAGAAGGT, ATCTTTGCCTTGTTGCCA-(14)-TGTCAGTAACGAGAAGGT

Regulated gene orthologs, most conserved first:
- rhaT (L-rhamnose:proton symporter): 7 of 7 genomes (STM4050, y0593, ECA0450, KPN_04216, CKO_03094, Ent638_4064, b3907)
- rhaS (L-rhamnose operon transcriptional activator RhaS, AraC family): 7 of 7 genomes (STM4048, y0590, ECA0441, KPN_04214, CKO_03099, Ent638_4066, b3905)
- rhaB (Rhamnulokinase (EC 2.7.1.5)): 7 of 7 genomes (STM4047, y0587, ECA0440, KPN_04213, CKO_03100, Ent638_4067, b3904)
- rhaR (L-rhamnose operon transcriptional activator RhaR, AraC family): 5 of 7 genomes (STM4049, ECA0442, KPN_04215, Ent638_4065, b3906)
- rhaA (L-rhamnose isomerase (EC 5.3.1.14)): 5 of 7 genomes (STM4046, ECA0439, KPN_04212, Ent638_4068, b3903)
- rhaD (Rhamnulose-1-phosphate aldolase (EC 4.1.2.19)): 5 of 7 genomes (STM4045, ECA0438, KPN_04211, Ent638_4069, b3902)
- rhaM (L-rhamnose mutarotase): 5 of 7 genomes (STM4043, ECA0437, KPN_04205, Ent638_4075, b3901)
- rhiT (Rhamnogalacturonide transporter): 4 of 7 genomes (ECA3560, KPN_02390, CKO_01081, Ent638_2444)
- rhiN (Rhamnogalacturonyl hydrolase (EC 3.2.1.172)): 4 of 7 genomes (ECA3559, KPN_02389, CKO_01082, Ent638_2443)
- rhaZ (L-lactaldehyde reductase): 3 of 7 genomes (STM4044, KPN_04206, Ent638_4074)
- rhaF (L-rhamnose ABC transporter, periplasmic rhamnose-binding protein): 2 of 7 genomes (KPN_04210, Ent638_4070)
- rhaG (L-rhamnose ABC transporter, duplicated ATP-binding component): 2 of 7 genomes (KPN_04209, Ent638_4071)
- rhaH (L-rhamnose ABC transporter, permease component 1): 2 of 7 genomes (KPN_04208, Ent638_4072)
- rhaJ (L-rhamnose ABC transporter, permease component 2): 2 of 7 genomes (KPN_04207, Ent638_4073)
- rhiN2 (Rhamnogalacturonyl hydrolase (EC 3.2.1.172)): 1 of 7 genomes (STM1911)
- rhiA (predicted rhamnogalacturonide TRAP transporter, substrate-binding subunit): 1 of 7 genomes (STM4054)
- rhiB (predicted rhamnogalacturonide TRAP transporter, small transmembrane subunit): 1 of 7 genomes (STM4053)
- rhiC (predicted rhamnogalacturonide TRAP transporter, large transmembrane subunit): 1 of 7 genomes (STM4052)
- rhiE (Rhamnogalacturonate lyase precursor (EC 4.2.2.-)): 1 of 7 genomes (ECA0804)
- aldA (Aldehyde dehydrogenase A (EC 1.2.1.22)): 1 of 7 genomes (ECA0118)
